Methylglyoxal degradation in Shewanella putrefaciens (strain CN-32 / ATCC BAA-453)

Class: Secondary metabolite metabolism

Sub-pathway: (R)-lactate from methylglyoxal
Step 2 of 2: Hydroxyacylglutathione hydrolase, gene gloB (Sputcn32_1776), UniProt A4Y6B8, EC 3.1.2.6
  an S-(2-hydroxyacyl)glutathione + H2O = a 2-hydroxy carboxylate + glutathione + H(+) [RHEA:21864]
  Cofactors: Zn(2+)
  Evidence for the pathway: by sequence model
